A drug

## Properties
  Formula: C32H55N9O10. C2H4O2
  Exact mass: 785.4283
  Mol weight: 785.89
  Type: Peptide
  Sequence: Gly Gly Val Leu Gln Pro Gly

## Efficacy
  Anti-inflammatory

The drug described above: Larazotide acetate (USAN)
KEGG drug D09352

## Comment
  Treatment of celiac disease and treatment of inflammatory bowel disease
  Chemical structure group: DG02225

## Cross-references
  CAS: 881851-50-9
  PubChem: 96026032
  LigandBox: D09352
